FAAP24 (chromosome 19 open reading frame 40)
Signalling relations curated in SPIKE. Organism: Homo sapiens.

Member of: FANCM-FAAP24 (complex)
Downstream: FAAP24 activates (+) FANCM by physical interaction [Takata 2009, PMID 19622405]
Downstream: FAAP24 activates (+) FANC(A-B-C-E-F-G-L-M) by physical interaction, acting on FANCA [Kitao 2011, PMID 21331524]
Interacts with: TRAF6 (Y2H) [PMID 17145710, 17353931]; FANC(A-B-C-E-F-G-L-M) [PMID 21331524]; FANCM [PMID 21331524]